Candidate Homo sapiens genes, from OCR of the figure and alias matching: GATA4, HAND2, TBX5

Caption: miRNAs modulation in direct cardiac reprogramming. The overexpression of cardiac-enriched miRNA-1, miRNA-133, miRNA-208, and miRNA-499 in combination with inhibitor of the Janus kinase pathway could directly reprogram fibroblasts into cardiac-phenotyped cells in vitro. By adding the combination of miRNA-1 and miRNA-133, the efficiency of four human cardiac transcription factors-based direct reprogramming was significantly enhanced.
Paper: Developing miRNA therapeutics for cardiac repair in ischemic heart disease. Kai Zhu, et al. J Thorac Dis. 2016 Sep;8(9):E918-E927. PMC5059336, F3
Pathway figure: miRNAs modulation in direct cardiac reprogramming
